indole-3-acetate inactivation I

Organisms with evidence: Zea mays
Source: MetaCyc

Identifier: PWY-1961
Synonyms: indole-3-acetic acid inactivation I
Pathway class: Indole-3-acetate Inactivation
Expected taxonomic range: Magnoliopsida
Expected taxonomic range: Magnoliopsida
References: PMID 11539052, 4044604, 11538238

Summary:
The plant hormone indole-3-acetic acid (IAA) can be degraded (inactivated) via either decarboxylative or non-decarboxylative oxidation. Decarboxylative oxidation involves plant peroxidase. The pathway and role of decarboxylative oxidation in IAA metabolism in higher plants are not clear. Studies in varies plants on non-decarboxylative oxidation suggest it is the major catabolic route of IAA. Different plant species however employs different initial steps in non-decarboxylative oxidation. Maize readily oxidizes free IAA whereas hybrid aspen oxidizes aspartic acid-conjugated IAA (IAA-asp). Arabidopsis, on the other hand, oxidizes both free IAA and IAA-asp. These representative pathways are curated separately in the Metacyc database.

The maize degradation pathway depicted here is based on in-vivo feeding experiments and in-vitro assay with plant extracts. Enzymes of the pathway have not been purified, nor do the genes isolated.

Reactions in order:
1. (indol-3-yl)acetate + H2O + an oxidized unknown electron carrier => 2-oxoindole-3-acetate + a reduced unknown electron carrier (RXN-3181)
   enzyme: indole-3-acetic acid oxidase, gene not recorded
2. 2-oxoindole-3-acetate => 7-hydroxy-2-oxindole-3-acetate (RXN-3182)
   no enzyme is linked to this step in the database
3. 7-hydroxy-2-oxindole-3-acetate + a glucosylated D-glucose acceptor => 7-hydroxy-2-oxindole-3-acetate glucoside + a non glucosylated D-glucose acceptor (EC 2.4.1.-; RXN-3183)
   no enzyme is linked to this step in the database
